Reaction: sucrose + CDP = keto-D-fructose + CDP-alpha-D-glucose
Not balanced or not checked.
Compounds:
- sucrose (MNXM1104180; chebi:17992), C12H22O11, charge 0, SMILES OC[C@H]1O[C@@](CO)(O[C@H]2O[C@H](CO)[C@@H](O)[C@H](O)[C@H]2O)[C@@H](O)[C@@H]1O
- CDP (named as in the source reaction)
- keto-D-fructose (MNXM1363863; chebi:48095), C6H12O6, charge 0, SMILES O=C(CO)[C@@H](O)[C@H](O)[C@H](O)CO
- CDP-alpha-D-glucose (MNXM731662; chebi:137927), C15H23N3O16P2, charge -2, SMILES NC1=NC(=O)N([C@@H]2O[C@H](COP(=O)([O-])OP(=O)([O-])O[C@H]3O[C@H](CO)[C@@H](O)[C@H](O)[C@H]3O)[C@@H](O)[C@H]2O)C=C1

The same reaction in each source database:
- SABIO-RK: Sucrose + CDP = D-Fructose + CDPglucose

Names: sucrose synthase
EC numbers: 2.4.1.13 (sucrose synthase)
Source identifiers: SABIO-RK 13653
MetaNetX MNXR132208
